Pathway figure: Model of SPI2 signaling
Paper: Delineation of Upstream Signaling Events in the Salmonella Pathogenicity Island 2 Transcriptional Activation Pathway. Charles C. Kim, et al. J Bacteriol. 2004 Jul;186(14):4694-4704. PMC438577, F7

Caption: Model of SPI2 signaling. Different colors indicate different two-component systems. The primary signals are detected by the EnvZ sensor kinase and are independent of acetyl phosphate signaling. PhoPQ is unlikely to directly regulate SPI2. Question marks indicate unknown phosphorylation states of response regulators. Much of the work that was used to synthesize this model is not cited; for this we apologize to the authors of relevant work. The asterisk indicates unphosphorylated OmpR at the ompF promoter in order to reflect the predominance of OmpF expression in conditions under which OmpR is predominantly unphosphorylated; however, the regulation at the porin promoters is considerably more complex than that depicted.
